Olfr1355 (MGI:MGI:3031189)
Organism: Mus musculus
Type: Gene Ontology causal activity model

Annotated activities:
- Or7a39 acts causally upstream of or within G protein-coupled receptor signaling pathway [sequence alignment: PMID 14611657]
- Or7a39 acts causally upstream of or within sensory perception of smell [sequence alignment: PMID 14611657]
- Or7a39 has olfactory receptor activity [sequence alignment: PMID 14611657]
Other statements:
- Or7a39 (located in membrane) [sequence alignment: PMID 14611657]